Nip7: innate immunity interactions
Curated in InnateDB. Organism: Mus musculus.

Eed physically associates with Nip7 (physical association). coimmunoprecipitation, stem cell, embryo, PMID 24457600